Curated chemical-gene interactions, Comparative Toxicogenomics Database
Organism: Gobiocypris rarus

The compound results in increased expression of mRNA:
- CRH, SLC5A5, TG, TSHB (PMID 24521933)

The compound results in decreased expression of mRNA:
- THRA, THRB (PMID 24521933)

Interactions in context:
- [the compound Chloride results in increased abundance of the compound] which affects the expression of BECN1 mRNA (PMID 26347097)

Compound: Cadmium (MeSH D002104)
